Feist2007_EcMetabol_flux2 (BioModels MODEL3023641273): genome-scale metabolic model of Escherichia coli
Publication: PMID 17593909
organism E. coli K-12 MG1655 model iAF1260 Biomass Objective Function (BOF) Ec_biomass_iAF1260_core_59p81M (E. coli biomass objective function (iAF1260) - core - with 59.81 GAM estimate) flux balance analysis objective maximize BOF Growth Associated Maintenance (GAM) 59.81 mmol ATP gDW-1 Non-Growth Associated Maintenance (NGAM) 8.39 mmol ATP gDW-1 hr-1 media conditions computational minimal media carbon source 11.0 mmol glucose gDw-1 hr-1 aerobic or anaerobic 18.2 mmol O2 gDw-1 hr-1 additional constraints reactions constrained to zero 152 reactions identified to be unavailable to the cell under glucose aerobic conditions flux split between reaction pairs NDH-1:NDH-2 is 1:1 (3 pairs of reactions - different quinone usage) NADH10:NADH17pp, NADH5:NADH16pp, NADH9:NADH18p p

The model has 2382 reactions, 1972 metabolites and 1260 genes. Metabolites by compartment: cytosol 951, extra_organism 603, periplasm 418.

Subsystems (reactions, genes):
- Transport  Inner Membrane: 307, 232
- Exchange and demand reactions: 304, 0
- Transport  Outer Membrane Porin: 247, 4
- Glycerophospholipid Metabolism: 225, 20
- Alternate Carbon Metabolism: 182, 161
- Cofactor and Prosthetic Group Biosynthesis: 162, 139
- Cell Envelope Biosynthesis: 134, 53
- Nucleotide Salvage Pathway: 131, 67
- Inorganic Ion Transport and Metabolism: 105, 74
- Lipopolysaccharide Biosynthesis  Recycling: 68, 47
- Oxidative Phosphorylation: 52, 94
- Arginine and Proline Metabolism: 44, 39
- Membrane Lipid Metabolism: 42, 15
- Transport  Outer Membrane: 39, 25
- Murein Recycling: 38, 28
- Unassigned: 25, 32
- Purine and Pyrimidine Biosynthesis: 24, 22
- Tyrosine  Tryptophan  and Phenylalanine Metabolism: 22, 24
- GlycolysisGluconeogenesis: 22, 32
- tRNA Charging: 20, 22
- Threonine and Lysine Metabolism: 18, 19
- Valine  Leucine  and Isoleucine Metabolism: 15, 16
- Murein Biosynthesis: 15, 9
- Methionine Metabolism: 14, 14
- Glycine and Serine Metabolism: 14, 15
- Nitrogen Metabolism: 13, 16
- Citric Acid Cycle: 13, 22
- Cysteine Metabolism: 13, 24
- Alanine and Aspartate Metabolism: 10, 11
- Histidine Metabolism: 10, 9
- Pentose Phosphate Pathway: 10, 13
- Pyruvate Metabolism: 9, 36
- Methylglyoxal Metabolism: 8, 8
- Anaplerotic Reactions: 8, 10
- Folate Metabolism: 6, 8
- Glutamate Metabolism: 4, 7
- Glyoxylate Metabolism: 4, 4
- Glutamate metabolism: 2, 4
- tRNA charging: 2, 2
- Reactions with no subsystem: 1, 0

Biomass reaction E coli biomass objective function iAF1260 core with 5981 GAM estimate: 0.000223 10 Formyltetrahydrofolate [cytosol] + 0.000223 2 Octaprenyl 6 hydroxyphenol [cytosol] + 0.5137 L Alanine [cytosol] + 0.000223 S Adenosyl L methionine [cytosol] + 0.2958 L Arginine [cytosol] + 0.2411 L Asparagine [cytosol] + 0.2411 L Aspartate [cytosol] + 59.984 ATP [cytosol] + 0.004737 Calcium [cytosol] + 0.004737 Chloride [cytosol] + 0.000576 Coenzyme A [cytosol] + 0.003158 Co2 [cytosol] + 0.1335 CTP [cytosol] + 0.003158 Cu2 [cytosol] + 0.09158 L Cysteine [cytosol] + 0.02617 dATP [cytosol] + 0.02702 dCTP [cytosol] + 0.02702 dGTP [cytosol] + 0.02617 dTTP [cytosol] + 0.000223 Flavin adenine dinucleotide oxidized [cytosol] + 0.007106 Fe2 [cytosol] + 0.007106 Fe3 [cytosol] + 0.2632 L Glutamine [cytosol] + 0.2632 L Glutamate [cytosol] + 0.6126 Glycine [cytosol] + 0.2151 GTP [cytosol] + 54.462 H2O [cytosol] + 0.09474 L Histidine [cytosol] + 0.2905 L Isoleucine [cytosol] + 0.1776 potassium [cytosol] + 0.4505 L Leucine [cytosol] + 0.3432 L Lysine [cytosol] + 0.1537 L Methionine [cytosol] + 0.007895 magnesium [cytosol] + 0.000223 5 10 Methylenetetrahydrofolate [cytosol] + 0.003158 Mn2 [cytosol] + 0.003158 Molybdate [cytosol] + 0.001831 Nicotinamide adenine dinucleotide [cytosol] + 0.000447 Nicotinamide adenine dinucleotide phosphate [cytosol] + 0.011843 Ammonium [cytosol] + 0.02233 phosphatidylethanolamine dihexadecanoyl n C160 [cytosol] + 0.02632 phosphatidylethanolamine dihexadec 9enoyl n C161 [cytosol] + 0.1759 L Phenylalanine [cytosol] + 0.000223 Protoheme [cytosol] + 0.2211 L Proline [cytosol] + 0.000223 Pyridoxal 5 phosphate [cytosol] + 0.000223 Riboflavin [cytosol] + 0.2158 L Serine [cytosol] + 0.000223 Siroheme [cytosol] + 0.003948 Sulfate [cytosol] + 0.000223 5 6 7 8 Tetrahydrofolate [cytosol] + 0.000223 Thiamine diphosphate [cytosol] + 0.2537 L Threonine [cytosol] + 0.05684 L Tryptophan [cytosol] + 0.1379 L Tyrosine [cytosol] + 5.5e-05 Undecaprenyl diphosphate [cytosol] + 0.1441 UTP [cytosol] + 0.4232 L Valine [cytosol] + 0.003158 Zinc [cytosol] + 0.01945 KDO 2 lipid IV A [extra_organism] + 0.01389 two disacharide linked murein units pentapeptide crosslinked tetrapeptide A2pm D ala middle of chain [periplasm] + 0.04148 phosphatidylethanolamine dihexadecanoyl n C160 [periplasm] + 0.04889 phosphatidylethanolamine dihexadec 9enoyl n C161 [periplasm] => 59.81 ADP [cytosol] + 59.81 H [cytosol] + 59.806 Phosphate [cytosol] + 0.7739 Diphosphate [cytosol]